eicosanoyl-CoA + 1-(9Z-octadecenoyl)-sn-glycero-3-phosphate = 1-(9Z)-octadecenoyl-2-eicosanoyl-sn-glycero-3-phosphate + CoA
Rhea reaction RHEA:37451

Left side:
- eicosanoyl-CoA [icosanoyl-CoA(4−)]: CHEBI:57380; formula C41H70N7O17P3S, charge -4; SMILES CCCCCCCCCCCCCCCCCCCC(=O)SCCNC(=O)CCNC(=O)[C@H](O)C(C)(C)COP(=O)([O-])OP(=O)([O-])OC[C@H]1O[C@@H](n2cnc3c(N)ncnc32)[C@H](O)[C@@H]1OP(=O)([O-])[O-]
- 1-(9Z-octadecenoyl)-sn-glycero-3-phosphate [1-oleoyl-sn-glycero-3-phosphate(2−)]: CHEBI:74544; formula C21H39O7P, charge -2; SMILES CCCCCCCC/C=C\CCCCCCCC(=O)OC[C@@H](O)COP(=O)([O-])[O-]
Right side:
- 1-(9Z)-octadecenoyl-2-eicosanoyl-sn-glycero-3-phosphate [1-oleoyl-2-icosanoyl-sn-glycero-3-phosphate(2−)]: CHEBI:74937; formula C41H77O8P, charge -2; SMILES CCCCCCCC/C=C\CCCCCCCC(=O)OC[C@H](COP(=O)([O-])[O-])OC(=O)CCCCCCCCCCCCCCCCCCC
- CoA [coenzyme A(4−)]: CHEBI:57287; formula C21H32N7O16P3S, charge -4; SMILES CC(C)(COP(=O)([O-])OP(=O)([O-])OC[C@H]1O[C@@H](n2cnc3c(N)ncnc32)[C@H](O)[C@@H]1OP(=O)([O-])[O-])[C@@H](O)C(=O)NCCC(=O)NCCS
Reaction SMILES (left to right): CCCCCCCCCCCCCCCCCCCC(=O)SCCNC(=O)CCNC(=O)[C@H](O)C(C)(C)COP(=O)([O-])OP(=O)([O-])OC[C@H]1O[C@@H](N2C=NC3=C2N=CN=C3N)[C@H](O)[C@@H]1OP(=O)([O-])[O-].CCCCCCCC/C=C\CCCCCCCC(=O)OC[C@@H](O)COP(=O)([O-])[O-]>>CCCCCCCC/C=C\CCCCCCCC(=O)OC[C@H](COP(=O)([O-])[O-])OC(=O)CCCCCCCCCCCCCCCCCCC.CC(C)(COP(=O)([O-])OP(=O)([O-])OC[C@H]1O[C@@H](N2C=NC3=C2N=CN=C3N)[C@H](O)[C@@H]1OP(=O)([O-])[O-])[C@@H](O)C(=O)NCCC(=O)NCCS
Status: approved, chemically balanced.
Gene Ontology function: GO:0003841 1-acylglycerol-3-phosphate O-acyltransferase activity
Specific form of: a 1-acyl-sn-glycero-3-phosphate + an acyl-CoA = a 1,2-diacyl-sn-glycero-3-phosphate + CoA (RHEA:19709)

Enzymes curated in Swiss-Prot (5 proteins, 5 organisms):
- Mus musculus (Mouse): Abhd5, 1-acylglycerol-3-phosphate O-acyltransferase ABHD5 (Q9DBL9; physiological direction left-to-right; experimental; PMID:19801371)
- Homo sapiens (Human): ABHD5, 1-acylglycerol-3-phosphate O-acyltransferase ABHD5 (Q8WTS1; physiological direction left-to-right; by similarity)
- Pongo abelii (Sumatran orangutan) (Pongo pygmaeus abelii): ABHD5, 1-acylglycerol-3-phosphate O-acyltransferase ABHD5 (Q5RBI4; physiological direction left-to-right; by similarity)
- Rattus norvegicus (Rat): Abhd5, 1-acylglycerol-3-phosphate O-acyltransferase ABHD5 (Q6QA69; physiological direction left-to-right; by similarity)
- Sus scrofa (Pig): ABHD5, 1-acylglycerol-3-phosphate O-acyltransferase ABHD5 (Q5EE05; physiological direction left-to-right; by similarity)

Literature: PMID:19801371
